One subsystem of Escherichia_coli_MG1655_HMOs (BioModels MODEL2405300001), a genome-scale metabolic model of Escherichia coli: 987 reactions and 596 genes (part 3 of 8).
The model assigns no subsystems; reactions are grouped by the KEGG pathway of their KEGG reaction, so a group may be only a fragment of its pathway.

256. DAMP transport via diffusion (extracellular to periplasm)
   DAMP [extracellular space] <-> DAMP [periplasm]
   Genes: NP_414776.1 or NP_415449.1 or NP_415895.1 or NP_416719.1 or YP_009518782.1

257. 1,5-Diaminopentane transport via diffusion (extracellular to periplasm)
   1,5-Diaminopentane [extracellular space] <-> 1,5-Diaminopentane [periplasm]
   Genes: NP_414776.1 or NP_415449.1 or NP_415895.1 or NP_416719.1 or YP_009518782.1

258. D-arabinose transport via diffusion (extracellular to periplasm)
   D Arabinose [extracellular space] <-> D Arabinose [periplasm]
   Genes: NP_414776.1 or NP_415449.1 or NP_415895.1 or NP_416719.1

259. D-arabinose transport via ABC system (periplasm)
   D Arabinose [periplasm] + ATP [cytosol] + H2O [cytosol] -> ADP [cytosol] + D Arabinose [cytosol] + H+ [cytosol] + Phosphate [cytosol]
   Genes: NP_416413.1 and NP_416414.1 and YP_026162.2

260. D-arabinose transport via proton antiport (periplasm)
   D Arabinose [cytosol] + H+ [periplasm] -> D Arabinose [periplasm] + H+ [cytosol]
   Genes: NP_416045.1

261. D-arabinose transport via proton symport (periplasm)
   D Arabinose [periplasm] + H+ [periplasm] -> D Arabinose [cytosol] + H+ [cytosol]
   Genes: NP_417318.1

262. Decanoate transport via diffusion (extracellular to periplasm)
   Decanoate (n-C10:0) [extracellular space] <-> Decanoate (n-C10:0) [periplasm]
   Genes: NP_414776.1 or NP_415449.1 or NP_415895.1 or NP_416719.1 or YP_009518782.1

263. Fatty-acid-CoA ligase (decanoate transport via vectoral Co-A coupling)
   ATP [cytosol] + CoA [cytosol] + Decanoate (n-C10:0) [periplasm] + H+ [periplasm] -> AMP [cytosol] + Decanoyl-CoA (n-C10:0CoA) [cytosol] + H+ [cytosol] + Diphosphate [cytosol]
   Genes: NP_416216.5 or NP_416319.1

264. DCMP transport via diffusion (extracellular to periplasm)
   DCMP [extracellular space] <-> DCMP [periplasm]
   Genes: NP_414776.1 or NP_415449.1 or NP_415895.1 or NP_416719.1 or YP_009518782.1

265. Deoxycytidine transport via diffusion (extracellular to periplasm)
   Deoxycytidine [extracellular space] <-> Deoxycytidine [periplasm]
   Genes: NP_414945.1

266. Deoxycytidine transport in via proton symport (periplasm)
   Deoxycytidine [periplasm] + H+ [periplasm] -> Deoxycytidine [cytosol] + H+ [cytosol]
   Genes: NP_416601.1 or NP_416894.1 or NP_417439.4

267. Fatty acid (dodecanoate) transport via facilitated irreversible diffusion (extracellular to periplasm)
   Dodecanoate (n-C12:0) [extracellular space] -> Dodecanoate (n-C12:0) [periplasm]
   Genes: NP_416846.2

268. Dodecanoate transport via proton symport
   Dodecanoate (n-C12:0) [periplasm] + H+ [periplasm] -> Dodecanoate (n-C12:0) [cytosol] + H+ [cytosol]
   Genes: NP_416849.1

269. Fatty-acid-CoA ligase (dodecanoate transport via vectoral Co-A coupling)
   ATP [cytosol] + CoA [cytosol] + Dodecanoate (n-C12:0) [periplasm] + H+ [periplasm] -> AMP [cytosol] + Dodecanoyl-CoA (n-C12:0CoA) [cytosol] + H+ [cytosol] + Diphosphate [cytosol]
   Genes: NP_416216.5 or NP_416319.1

270. 2-dehydro-3-deoxy-D-gluconate transport via diffusion (extracellular to periplasm)
   2-Dehydro-3-deoxy-D-gluconate [extracellular space] <-> 2-Dehydro-3-deoxy-D-gluconate [periplasm]
   Genes: NP_414776.1 or NP_415449.1 or NP_415895.1 or NP_416719.1 or YP_009518782.1

271. 2-dehydro-3-deoxy-D-gluconate transport via proton symport, reversible (periplasm)
   2-Dehydro-3-deoxy-D-gluconate [periplasm] + H+ [periplasm] -> 2-Dehydro-3-deoxy-D-gluconate [cytosol] + H+ [cytosol]
   Genes: NP_418345.2

272. DGMP transport via diffusion (extracellular to periplasm)
   DGMP [extracellular space] <-> DGMP [periplasm]
   Genes: NP_414776.1 or NP_415449.1 or NP_415895.1 or NP_416719.1 or YP_009518782.1

273. Deoxyguanosine transport via diffusion (extracellular to periplasm)
   Deoxyguanosine [extracellular space] <-> Deoxyguanosine [periplasm]
   Genes: NP_414776.1 or NP_415449.1 or NP_415895.1 or NP_416719.1 or YP_009518782.1

274. Deoxyguanosine transport in via proton symport (periplasm)
   Deoxyguanosine [periplasm] + H+ [periplasm] -> Deoxyguanosine [cytosol] + H+ [cytosol]
   Genes: NP_416601.1 or NP_417439.4

275. Dihydroxyacetone transport via diffusion (extracellular to periplasm)
   Dihydroxyacetone [extracellular space] <-> Dihydroxyacetone [periplasm]
   Genes: NP_414776.1 or NP_415449.1 or NP_415895.1 or NP_416719.1 or YP_009518782.1

276. 23dhbsz3  Fe III import
   2-3-dihydroxybenzoylserine trimer-Fe-III [extracellular space] + H+ [periplasm] -> 2-3-dihydroxybenzoylserine trimer-Fe-III [periplasm] + H+ [cytosol]
   Genes: (NP_415265.1 and NP_417478.1) or (NP_415265.1 and NP_416660.1 and NP_417478.1)

277. 23dhbsz3 Fe III transport via ABC system periplasm
   ATP [cytosol] + 2-3-dihydroxybenzoylserine trimer-Fe-III [periplasm] + H2O [cytosol] -> ADP [cytosol] + 2-3-dihydroxybenzoylserine trimer-Fe-III [cytosol] + H+ [cytosol] + Phosphate [cytosol]
   Genes: NP_415120.1 and NP_415121.1 and NP_415122.1 and NP_415124.1

278. Diacetyl diffusion
   Diacetyl [cytosol] <-> Diacetyl [extracellular space]

279. DIMP transport via diffusion (extracellular to periplasm)
   DIMP C10H12N4O7P [extracellular space] <-> DIMP C10H12N4O7P [periplasm]
   Genes: NP_414776.1 or NP_415449.1 or NP_415895.1 or NP_416719.1 or YP_009518782.1

280. Deoxyinosine transport via diffusion (extracellular to periplasm)
   Deoxyinosine [extracellular space] <-> Deoxyinosine [periplasm]
   Genes: NP_414776.1 or NP_415449.1 or NP_415895.1 or NP_416719.1 or YP_009518782.1

281. Deoxyinosine transport in via proton symport (periplasm)
   Deoxyinosine [periplasm] + H+ [periplasm] -> Deoxyinosine [cytosol] + H+ [cytosol]
   Genes: NP_416601.1 or NP_417439.4

282. Dimethyl sulfoxide transport via diffusion (extracellular to periplasm)
   Dimethyl sulfoxide [extracellular space] <-> Dimethyl sulfoxide [periplasm]
   Genes: NP_414776.1 or NP_415449.1 or NP_415895.1 or NP_416719.1 or YP_009518782.1

283. Dimethyl sulfoxide reductase (Menaquinol 8) (periplasm)
   Dimethyl sulfoxide [periplasm] + Menaquinol 8 [cytosol] -> Dimethyl sulfide [periplasm] + H2O [periplasm] + Menaquinone 8 [cytosol]
   Genes: NP_416189.1 or NP_416386.4 or (NP_415415.1 and NP_416105.4) or (NP_416386.4 and NP_416387.1) or (NP_415414.4 and NP_415415.1 and NP_415416.1)

284. Dimethyl sulfide transport via diffusion (extracellular to periplasm)
   Dimethyl sulfide [extracellular space] <-> Dimethyl sulfide [periplasm]
   Genes: NP_414776.1 or NP_415449.1 or NP_415895.1 or NP_416719.1 or YP_009518782.1

285. Formate Dehydrogenase (menaquinone-8) (periplasm)
   Formate [periplasm] + 2 H+ [cytosol] + Menaquinone 8 [cytosol] -> CO2 [periplasm] + H+ [periplasm] + Menaquinol 8 [cytosol]
   Genes: (NP_415991.1 and NP_415992.1 and NP_415993.1) or (NP_415991.1 and NP_418328.1 and NP_418329.1) or (NP_418328.1 and NP_418329.1 and NP_418330.1)

286. Cytochrome oxidase bd (menaquinol-8: 2 protons) (periplasm)
   2 H+ [cytosol] + Menaquinol 8 [cytosol] + 0.5 O2 [cytosol] -> H2O [cytosol] + 2 H+ [periplasm] + Menaquinone 8 [cytosol]
   Genes: NP_415497.1 or (NP_415497.1 and NP_415498.1)

287. Formate Dehydrogenase (menaquinone-8) (periplasm), EC 1.2.2.1
   Formate [periplasm] + 2 H+ [cytosol] + Menaquinone 8 [cytosol] -> CO2 [cytosol] + H+ [periplasm] + Menaquinol 8 [cytosol]
   Genes: (NP_415992.1 and NP_415993.1) or (NP_418328.1 and NP_418329.1)

288. Nitrate reductase (Menaquinol-8) (periplasm), EC 1.7.99.4
   Menaquinol 8 [cytosol] + Nitrate [periplasm] -> H2O [periplasm] + Menaquinone 8 [cytosol] + Nitrite [periplasm]
   Genes: (NP_416706.1 and NP_416707.4 and NP_416710.1) or (NP_416706.1 and NP_416707.4 and NP_416710.1 and NP_416711.1)

289. Hydrogenase (menaquinone8: 2 protons)
   Hydrogen [cytosol] + 2 H+ [cytosol] + Menaquinone 8 [cytosol] -> 2 H+ [extracellular space] + Menaquinol 8 [cytosol]
   Genes: NP_417210.2

290. Nitrate reductase (Menaquinol-8) (periplasm)
   2 H+ [cytosol] + Menaquinol 8 [cytosol] + Nitrate [cytosol] -> H2O [cytosol] + 2 H+ [periplasm] + Menaquinone 8 [cytosol] + Nitrite [cytosol]
   Genes: NP_415984.1 or (NP_415742.1 and NP_415743.1 and NP_415745.1) or (NP_415982.1 and NP_415984.1 and NP_415985.1) or (NP_415742.1 and NP_415743.1 and NP_415744.1 and NP_415745.1) or (NP_415982.1 and NP_415983.1 and NP_415984.1 and NP_415985.1)

291. Hydrogenase (menaquinone8: 2 protons) (periplasm)
   Hydrogen [cytosol] + 2 H+ [cytosol] + Menaquinone 8 [cytosol] -> 2 H+ [periplasm] + Menaquinol 8 [cytosol]
   Genes: (NP_415491.1 and NP_415492.1) or (NP_417468.1 and NP_417471.1) or (NP_415491.1 and NP_415492.1 and NP_415493.1) or (NP_417468.1 and NP_417469.1 and NP_417470.1 and NP_417471.1)

292. Nitrite Reductase (Menaquinole-8, periplasm)
   2 H+ [periplasm] + 3 Menaquinol 8 [cytosol] + Nitrite [periplasm] -> 2 H2O [periplasm] + 3 Menaquinone 8 [cytosol] + Ammonium [periplasm]
   Genes: (NP_418494.1 and NP_418496.1) or (NP_418494.1 and NP_418495.2 and NP_418496.1 and NP_418497.1)

293. NADH dehydrogenase (menaquinone-8 & 3 protons) (periplasm), EC 1.6.5.3
   4 H+ [cytosol] + Menaquinone 8 [cytosol] + NADH [cytosol] -> 3 H+ [periplasm] + Menaquinol 8 [cytosol] + NAD+ [cytosol]
   Genes: (NP_416782.1 and NP_416784.1 and NP_416785.1 and NP_416789.2 and NP_416790.1) or (NP_416780.1 and NP_416781.1 and NP_416782.1 and NP_416783.1 and NP_416784.1 and NP_416785.1 and NP_416787.1 and NP_416788.1 and NP_416789.2 and NP_416790.1 and NP_416791.3) or (NP_416779.2 and NP_416780.1 and NP_416781.1 and NP_416782.1 and NP_416783.1 and NP_416784.1 and NP_416785.1 and NP_416786.4 and NP_416787.1 and NP_416788.1 and NP_416789.2 and NP_416790.1) or (NP_416780.1 and NP_416781.1 and NP_416782.1 and NP_416783.1 and NP_416784.1 and NP_416785.1 and NP_416786.4 and NP_416787.1 and NP_416788.1 and NP_416789.2 and NP_416790.1 and NP_416791.3) or (NP_416779.2 and NP_416780.1 and NP_416781.1 and NP_416782.1 and NP_416783.1 and NP_416784.1 and NP_416785.1 and NP_416786.4 and NP_416787.1 and NP_416788.1 and NP_416789.2 and NP_416790.1 and NP_416791.3)

294. Tetrathionate Dehydrogenase menaquinone 8  periplasm
   Menaquinol 8 [cytosol] + Tetrathionate [periplasm] -> 2 H+ [periplasm] + Menaquinone 8 [cytosol] + 2 Thiosulfate [periplasm]
   Genes: NP_416189.1

295. Thiosulfate Dehydrogenase menaquinone 8  periplasm
   2 H+ [periplasm] + Menaquinol 8 [cytosol] + Thiosulfate [periplasm] -> Hydrogen sulfide [periplasm] + 2 H+ [cytosol] + Menaquinone 8 [cytosol] + Sulfite [periplasm]
   Genes: NP_416185.1 and NP_416186.4

296. H2s transport via diffusion (extracellular to periplasm)
   Hydrogen sulfide [extracellular space] <-> Hydrogen sulfide [periplasm]
   Genes: NP_414776.1 or NP_415449.1 or NP_415895.1 or NP_416719.1 or YP_009518782.1

297. Sulfite transport via ABC system (periplasm)
   ATP [cytosol] + H2O [cytosol] + Sulfite [periplasm] -> ADP [cytosol] + H+ [cytosol] + Phosphate [cytosol] + Sulfite [cytosol]
   Genes: NP_414796.2

298. Sulfite transport via diffusion (extracellular to periplasm)
   Sulfite [extracellular space] <-> Sulfite [periplasm]
   Genes: NP_414776.1 or NP_415449.1 or NP_415895.1 or NP_416719.1 or NP_417096.1 or YP_009518782.1 or YP_026228.1

299. Thiosulfate Dehydrogenase Demethylmenaquinol 8  periplasm
   2-Demethylmenaquinol 8 [cytosol] + 2 H+ [periplasm] + Thiosulfate [periplasm] -> 2-Demethylmenaquinone 8 [cytosol] + Hydrogen sulfide [periplasm] + 2 H+ [cytosol] + Sulfite [periplasm]
   Genes: NP_416185.1 and NP_416186.4

300. Hydrogenase (Demethylmenaquinone-8: 2 protons) (periplasm), EC 1.18.99.1
   2-Demethylmenaquinone 8 [cytosol] + Hydrogen [cytosol] + 2 H+ [cytosol] -> 2-Demethylmenaquinol 8 [cytosol] + 2 H+ [periplasm]
   Genes: (NP_415491.1 and NP_415492.1) or (NP_417468.1 and NP_417471.1) or (NP_415491.1 and NP_415492.1 and NP_415493.1) or (NP_417468.1 and NP_417469.1 and NP_417470.1 and NP_417471.1)

301. Dimethyl sulfoxide reductase (Demethylmenaquinol 8) (periplasm)
   2-Demethylmenaquinol 8 [cytosol] + Dimethyl sulfoxide [periplasm] -> 2-Demethylmenaquinone 8 [cytosol] + Dimethyl sulfide [periplasm] + H2O [periplasm]
   Genes: NP_416189.1 or NP_416386.4 or (NP_416386.4 and NP_416387.1) or (NP_415414.4 and NP_415415.1 and NP_415416.1)

302. NADH dehydrogenase (demethylmenaquinone-8 & 3 protons) (periplasm), EC 1.6.5.3
   2-Demethylmenaquinone 8 [cytosol] + 4 H+ [cytosol] + NADH [cytosol] -> 2-Demethylmenaquinol 8 [cytosol] + 3 H+ [periplasm] + NAD+ [cytosol]
   Genes: (NP_416782.1 and NP_416784.1 and NP_416785.1 and NP_416789.2 and NP_416790.1) or (NP_416780.1 and NP_416781.1 and NP_416782.1 and NP_416783.1 and NP_416784.1 and NP_416785.1 and NP_416787.1 and NP_416788.1 and NP_416789.2 and NP_416790.1 and NP_416791.3) or (NP_416779.2 and NP_416780.1 and NP_416781.1 and NP_416782.1 and NP_416783.1 and NP_416784.1 and NP_416785.1 and NP_416786.4 and NP_416787.1 and NP_416788.1 and NP_416789.2 and NP_416790.1) or (NP_416780.1 and NP_416781.1 and NP_416782.1 and NP_416783.1 and NP_416784.1 and NP_416785.1 and NP_416786.4 and NP_416787.1 and NP_416788.1 and NP_416789.2 and NP_416790.1 and NP_416791.3) or (NP_416779.2 and NP_416780.1 and NP_416781.1 and NP_416782.1 and NP_416783.1 and NP_416784.1 and NP_416785.1 and NP_416786.4 and NP_416787.1 and NP_416788.1 and NP_416789.2 and NP_416790.1 and NP_416791.3)

303. Tetrathionate Dehydrogenase Demethylmenaquinol 8 periplasm
   2-Demethylmenaquinol 8 [cytosol] + Tetrathionate [periplasm] -> 2-Demethylmenaquinone 8 [cytosol] + 2 H+ [periplasm] + 2 Thiosulfate [periplasm]
   Genes: NP_416189.1

304. Thiosulfate Dehydrogenase ubiquinone 8  periplasm
   2 H+ [periplasm] + Ubiquinol-8 [cytosol] + Thiosulfate [periplasm] -> Hydrogen sulfide [periplasm] + 2 H+ [cytosol] + Ubiquinone-8 [cytosol] + Sulfite [periplasm]
   Genes: NP_416185.1 and NP_416186.4

305. Thiosulfate transport via ABC system (periplasm), EC 3.6.3.25
   ATP [cytosol] + H2O [cytosol] + Thiosulfate [periplasm] -> ADP [cytosol] + H+ [cytosol] + Phosphate [cytosol] + Thiosulfate [cytosol]
   Genes: NP_414796.2 or (NP_416917.1 and NP_416919.1 and NP_416920.1 and YP_026168.2) or (NP_416917.1 and NP_416919.1 and NP_418352.1 and YP_026168.2)

306. Thiosulfate transport via diffusion (extracellular to periplasm)
   Thiosulfate [extracellular space] <-> Thiosulfate [periplasm]
   Genes: NP_414776.1 or NP_415449.1 or NP_415895.1 or NP_416719.1 or NP_417096.1 or YP_009518782.1 or YP_026228.1

307. Trimethylamine N-oxide reductase (demethylmenaquinol 8) (periplasm)
   2-Demethylmenaquinol 8 [cytosol] + H+ [periplasm] + Trimethylamine N-oxide [periplasm] -> 2-Demethylmenaquinone 8 [cytosol] + H2O [periplasm] + Trimethylamine [periplasm]
   Genes: NP_416386.4 or (NP_415516.1 and NP_415517.1) or (NP_416386.4 and NP_416387.1)

308. Trimethylamine transport via diffusion (extracellular to periplasm)
   Trimethylamine [extracellular space] <-> Trimethylamine [periplasm]
   Genes: NP_414776.1 or NP_415449.1 or NP_415895.1 or NP_416719.1 or YP_009518782.1

309. Trimethylamine N-oxide reductase (menaquinol 8) (periplasm)
   H+ [periplasm] + Menaquinol 8 [cytosol] + Trimethylamine N-oxide [periplasm] -> H2O [periplasm] + Menaquinone 8 [cytosol] + Trimethylamine [periplasm]
   Genes: NP_416386.4 or (NP_415516.1 and NP_415517.1) or (NP_416386.4 and NP_416387.1)

310. Nitrite transport, extracellular
   Nitrite [cytosol] <-> Nitrite [extracellular space]
   Genes: NP_416749.4

311. Nitrite transport via diffusion (extracellular to periplasm)
   Nitrite [extracellular space] <-> Nitrite [periplasm]
   Genes: NP_414776.1 or NP_415449.1 or NP_415895.1 or NP_416719.1 or NP_417096.1 or YP_009518782.1 or YP_026228.1

312. Nitrite transport in via proton symport, reversible (periplasm)
   H+ [periplasm] + Nitrite [periplasm] -> H+ [cytosol] + Nitrite [cytosol]
   Genes: NP_415741.1 or YP_026212.2

313. Nitrate transport in via nitrite antiport (periplasm)
   Nitrite [cytosol] + Nitrate [periplasm] -> Nitrite [periplasm] + Nitrate [cytosol]
   Genes: NP_415741.1 or NP_415986.1

314. Nitrite Reductase (Ubiquinole-8, periplasm)
   2 H+ [periplasm] + Nitrite [periplasm] + 3 Ubiquinol-8 [cytosol] -> 2 H2O [periplasm] + Ammonium [periplasm] + 3 Ubiquinone-8 [cytosol]
   Genes: (NP_418494.1 and NP_418496.1) or (NP_418494.1 and NP_418495.2 and NP_418496.1 and NP_418497.1)

315. Nitrate reductase (Ubiquinol-8) (periplasm)
   2 H+ [cytosol] + Nitrate [cytosol] + Ubiquinol-8 [cytosol] -> H2O [cytosol] + 2 H+ [periplasm] + Nitrite [cytosol] + Ubiquinone-8 [cytosol]
   Genes: NP_415984.1 or (NP_415742.1 and NP_415743.1 and NP_415745.1) or (NP_415982.1 and NP_415984.1 and NP_415985.1) or (NP_415742.1 and NP_415743.1 and NP_415744.1 and NP_415745.1) or (NP_415982.1 and NP_415983.1 and NP_415984.1 and NP_415985.1)

316. Nitrate transport, extracellular
   Nitrate [extracellular space] <-> Nitrate [cytosol]
   Genes: NP_416749.4

317. N N bis 3 5 dinitrotolyl  amine extrusion pump
   N N bis 3 5 dinitrotolyl amine [cytosol] + H+ [periplasm] -> N N bis 3 5 dinitrotolyl amine [extracellular space] + H+ [cytosol]
   Genes: NP_416578.2 and NP_416579.1

318. Dopamine transport via diffusion (extracellular to periplasm)
   Dopamine [extracellular space] <-> Dopamine [periplasm]
   Genes: NP_414776.1 or NP_415449.1 or NP_415895.1 or NP_416719.1 or YP_009518782.1

319. Deoxyribose transport via ABC system
   ATP [cytosol] + Deoxyribose [extracellular space] + H2O [cytosol] -> ADP [cytosol] + Deoxyribose [cytosol] + H+ [cytosol] + Phosphate [cytosol]
   Genes: NP_417041.1 and NP_417284.1 and NP_418209.1

320. Deoxyribose transport via diffusion extracellular to periplasm
   Deoxyribose [extracellular space] <-> Deoxyribose [periplasm]
   Genes: NP_414776.1 or NP_415895.1 or NP_416719.1 or YP_009518782.1

321. Deoxy D ribose transport via proton symport periplasm
   Deoxyribose [periplasm] + H+ [periplasm] -> Deoxyribose [cytosol] + H+ [cytosol]

322. 5-Deoxy-D-ribose transport by diffusion
   5'-deoxyribose [cytosol] -> 5'-deoxyribose [extracellular space]

323. S-methyl-5-thio-D-ribose 1-phosphate transport via diffusion
   5-Methylthio-5-deoxy-D-ribulose 1-phosphate [cytosol] -> 5-Methylthio-5-deoxy-D-ribulose 1-phosphate [extracellular space]

324. D-serine transport via diffusion (extracellular to periplasm)
   D-Serine [extracellular space] <-> D-Serine [periplasm]
   Genes: NP_414776.1 or NP_415449.1 or NP_415895.1 or NP_416719.1 or YP_009518782.1

325. D-serine transport in via proton symport (periplasm)
   H+ [periplasm] + D-Serine [periplasm] -> H+ [cytosol] + D-Serine [cytosol]
   Genes: NP_418629.1 or YP_026258.1

326. DTMP transport via diffusion (extracellular to periplasm)
   DTMP [extracellular space] <-> DTMP [periplasm]
   Genes: NP_414776.1 or NP_415449.1 or NP_415895.1 or NP_416719.1 or YP_009518782.1

327. DUMP transport via diffusion (extracellular to periplasm)
   DUMP [extracellular space] <-> DUMP [periplasm]
   Genes: NP_414776.1 or NP_415449.1 or NP_415895.1 or NP_416719.1 or YP_009518782.1

328. Deoxyuridine transport via diffusion (extracellular to periplasm)
   Deoxyuridine [extracellular space] <-> Deoxyuridine [periplasm]
   Genes: NP_414945.1

329. Deoxyuridine transport in via proton symport (periplasm)
   Deoxyuridine [periplasm] + H+ [periplasm] -> Deoxyuridine [cytosol] + H+ [cytosol]
   Genes: NP_416601.1 or NP_416894.1 or NP_417439.4

330. D-xylonate transport via diffusion (extracellular)
   D-Xylonate [extracellular space] <-> D-Xylonate [periplasm]
   Genes: NP_415449.1 or NP_415895.1 or NP_416719.1

331. 1-deoxy-d-xyluose transport
   1-deoxy-D-xylulose [extracellular space] <-> 1-deoxy-D-xylulose [periplasm]
   Genes: NP_414776.1 or NP_415895.1 or NP_416719.1 or YP_009518782.1

332. 1-deoxy-d-xyluose transport
   1-deoxy-D-xylulose [periplasm] + H+ [periplasm] -> 1-deoxy-D-xylulose [cytosol] + H+ [cytosol]

333. D-lactate transport via diffusion (extracellular to periplasm)
   D-Lactate [extracellular space] <-> D-Lactate [periplasm]
   Genes: NP_414776.1 or NP_415449.1 or NP_415895.1 or NP_416719.1 or YP_009518782.1

334. D-lactate transport via proton symport (periplasm)
   H+ [periplasm] + D-Lactate [periplasm] -> H+ [cytosol] + D-Lactate [cytosol]
   Genes: NP_417449.1 or NP_418060.1

335. Ethanolamine transport via diffusion (extracellular)
   Ethanolamine [extracellular space] <-> Ethanolamine [periplasm]
   Genes: NP_414776.1 or NP_415449.1 or NP_415895.1 or NP_416719.1 or YP_009518782.1

336. Ethanolamine transport in via proton symport
   Ethanolamine [periplasm] + H+ [periplasm] -> Ethanolamine [cytosol] + H+ [cytosol]
   Genes: NP_416947.1

337. Ethanesulfonate transport via diffusion (extracellular to periplasm)
   Ethanesulfonate [extracellular space] <-> Ethanesulfonate [periplasm]
   Genes: NP_414776.1 or NP_415449.1 or NP_415895.1 or NP_416719.1 or NP_417096.1 or YP_009518782.1 or YP_026228.1

338. Ethanesulfonate transport via ABC system (periplasm)
   ATP [cytosol] + Ethanesulfonate [periplasm] + H2O [cytosol] -> ADP [cytosol] + Ethanesulfonate [cytosol] + H+ [cytosol] + Phosphate [cytosol]
   Genes: NP_415454.4 or NP_415456.4 or (NP_415453.1 and NP_415456.4) or (NP_415454.4 and NP_415456.4) or (NP_415453.1 and NP_415454.4 and NP_415456.4)

339. Ethanol transport via diffusion (extracellular to periplasm)
   Ethanol [extracellular space] <-> Ethanol [periplasm]
   Genes: NP_414776.1 or NP_415449.1 or NP_415895.1 or NP_416719.1 or NP_417096.1 or YP_009518782.1 or YP_026228.1

340. Ethanol reversible transport via diffusion (periplasm)
   Ethanol [periplasm] <-> Ethanol [cytosol]
   Genes: none (spontaneous)

341. Fructose 6-phosphate transport via diffusion (extracellular to periplasm)
   D-Fructose 6-phosphate [extracellular space] <-> D-Fructose 6-phosphate [periplasm]
   Genes: NP_414776.1 or NP_415449.1 or NP_415895.1 or NP_416719.1 or YP_009518782.1

342. Fructose-6-phosphate transport via phosphate antiport (periplasm)
   D-Fructose 6-phosphate [periplasm] + 2 Phosphate [cytosol] -> D-Fructose 6-phosphate [cytosol] + 2 Phosphate [periplasm]
   Genes: NP_418122.1

343. FAD transporter, periplasm
   FAD [cytosol] -> FAD [periplasm]
   Genes: NP_416491.3

344. FAD transport, outer membrane
   FAD [periplasm] <-> FAD [extracellular space]
   Genes: NP_414776.1 or NP_415449.1 or NP_415895.1 or NP_416719.1

345. Iron (II) transport via ABC system
   ATP [cytosol] + Fe2+ [extracellular space] + H2O [cytosol] -> ADP [cytosol] + Fe2+ [cytosol] + H+ [cytosol] + Phosphate [cytosol]
   Genes: NP_417006.2 and NP_417867.1

346. Iron (Fe+2) transport out via proton antiport (periplasm)
   Fe2+ [cytosol] + H+ [periplasm] -> Fe2+ [periplasm] + H+ [cytosol]
   Genes: NP_418350.1

347. Iron (II) transport via ABC system (GTP) (periplasm)
   Fe2+ [periplasm] + GTP [cytosol] + H2O [cytosol] -> Fe2+ [cytosol] + GDP [cytosol] + H+ [cytosol] + Phosphate [cytosol]
   Genes: NP_417006.2

348. Iron (II) transport via ABC system (periplasm)
   ATP [cytosol] + Fe2+ [periplasm] + H2O [cytosol] -> ADP [cytosol] + Fe2+ [cytosol] + H+ [cytosol] + Phosphate [cytosol]
   Genes: NP_417006.2 or NP_417868.1

349. Iron (II) transport in via proton symport (periplasm)
   Fe2+ [periplasm] + H+ [periplasm] -> Fe2+ [cytosol] + H+ [cytosol]
   Genes: NP_416893.1

350. Iron (II) transport via diffusion (extracellular to periplasm)
   Fe2+ [extracellular space] <-> Fe2+ [periplasm]
   Genes: NP_414776.1 or NP_415449.1 or NP_415895.1 or NP_416719.1 or NP_417006.2 or NP_417096.1 or YP_009518782.1 or YP_026228.1

351. Iron (+2) transport in via permease (no H+)
   Fe2+ [periplasm] -> Fe2+ [cytosol]
   Genes: NP_417512.1

352. Iron  II  transport
   Fe2+ [extracellular space] -> Fe2+ [cytosol]
   Genes: NP_417006.2 or NP_417867.1 or NP_417965.1

353. Ferric-dicitrate transport via ton system (extracellular)
   Fe(III)dicitrate [extracellular space] + H+ [periplasm] -> Fe(III)dicitrate [periplasm] + H+ [cytosol]
   Genes: NP_415265.1 or (NP_415265.1 and NP_415266.1 and NP_415968.1) or (NP_415768.1 and NP_417478.1 and NP_417479.1 and NP_418711.1)

354. Iron transport from ferric-dicitrate via ABC system (periplasm)
   ATP [cytosol] + Fe(III)dicitrate [periplasm] + H2O [cytosol] -> ADP [cytosol] + 2 Citrate [cytosol] + Iron (Fe3+) [cytosol] + H+ [cytosol] + Phosphate [cytosol]
   Genes: NP_418707.1 and NP_418708.1 and NP_418709.1 and NP_418710.4

355. Ferric iron uptake, plasma membrane
   Iron (Fe3+) [extracellular space] <-> Iron (Fe3+) [cytosol]
   Genes: NP_415537.1

356. Ferric 2,3-dihydroxybenzoylserine transport via ton system (extracellular)
   Ferric 2,3-dihydroxybenzoylserine [extracellular space] + H+ [periplasm] -> Ferric 2,3-dihydroxybenzoylserine [periplasm] + H+ [cytosol]
   Genes: NP_415265.1 or (NP_415265.1 and NP_416660.1 and NP_417478.1) or (NP_415768.1 and NP_417478.1 and NP_417479.1) or (NP_415326.1 and NP_415768.1 and NP_417478.1 and NP_417479.1) or (NP_415768.1 and NP_416660.1 and NP_417478.1 and NP_417479.1)

357. Ferric 2,3-dihydroxybenzoylserine transport via ABC system (periplasm)
   ATP [cytosol] + Ferric 2,3-dihydroxybenzoylserine [periplasm] + H2O [cytosol] -> ADP [cytosol] + Ferric 2,3-dihydroxybenzoylserine [cytosol] + H+ [cytosol] + Phosphate [cytosol]
   Genes: NP_415120.1 and NP_415121.1 and NP_415122.1 and NP_415124.1

358. Ferrypioverdine  Pputida specific  Ton dependent transport
   Ferrypyoverdine P putida KT2440 specific [extracellular space] + H+ [periplasm] -> Ferrypyoverdine P putida KT2440 specific [periplasm] + H+ [cytosol]
   Genes: NP_415265.1 and NP_415266.1

359. Iron (III) transport via ABC system, EC 3.6.3.30
   ATP [cytosol] + Iron (Fe3+) [extracellular space] + H2O [cytosol] -> ADP [cytosol] + Iron (Fe3+) [cytosol] + H+ [cytosol] + Phosphate [cytosol]
   Genes: NP_414796.2

360. Iron (III) transport via diffusion (extracellular to periplasm)
   Iron (Fe3+) [extracellular space] <-> Iron (Fe3+) [periplasm]
   Genes: NP_414776.1 or NP_415449.1 or NP_415895.1 or NP_416719.1 or NP_417096.1 or YP_009518782.1 or YP_026228.1

361. Iron (III) transport via ABC system (GTP) (periplasm)
   Iron (Fe3+) [periplasm] + GTP [cytosol] + H2O [cytosol] -> Iron (Fe3+) [cytosol] + GDP [cytosol] + H+ [cytosol] + Phosphate [cytosol]
   Genes: NP_417006.2

362. Iron (III) transport via ABC system (periplasm to cytoplasm), EC 3.6.3.30
   ATP [cytosol] + Iron (Fe3+) [periplasm] + H2O [cytosol] -> ADP [cytosol] + Iron (Fe3+) [cytosol] + H+ [cytosol] + Phosphate [cytosol]
   Genes: NP_416270.1

363. Enterochelin transport2 via ABC system periplasm
   ATP [cytosol] + Enterochelin [cytosol] + H2O [cytosol] -> ADP [cytosol] + Enterochelin [periplasm] + H+ [cytosol] + Phosphate [cytosol]
   Genes: NP_415023.1

364. Enterochelin transport (secretion periplasm)
   Enterochelin [periplasm] + H+ [periplasm] -> Enterochelin [extracellular space] + H+ [cytosol]
   Genes: NP_417507.2

365. Fe-enterobactin transport via ton system (extracellular)
   Fe-enterobactin [extracellular space] + H+ [periplasm] -> Fe-enterobactin [periplasm] + H+ [cytosol]
   Genes: NP_415265.1 or (NP_415265.1 and NP_415266.1) or (NP_415265.1 and NP_417478.1) or (NP_415116.1 and NP_415768.1 and NP_417478.1 and NP_417479.1)

366. Fe-enterobactin transport via ABC system (periplasm), EC 3.6.3.34
   ATP [cytosol] + Fe-enterobactin [periplasm] + H2O [cytosol] -> ADP [cytosol] + Fe-enterobactin [cytosol] + H+ [cytosol] + Phosphate [cytosol]
   Genes: NP_415120.1 and NP_415121.1 and NP_415122.1 and NP_415124.1

367. Enterochelin transport (secretion)
   Enterochelin [cytosol] + H+ [periplasm] -> Enterochelin [periplasm] + H+ [cytosol]
   Genes: NP_415123.1

368. Ferroxamine (minus Fe3) secretion (to periplasm)
   Ferroxamine minus Fe(3) [cytosol] + H+ [periplasm] -> Ferroxamine minus Fe(3) [periplasm] + H+ [cytosol]

369. Ferroxamine (minus Fe3) secretion (to extracellular)
   Ferroxamine minus Fe(3) [periplasm] + H+ [periplasm] -> Ferroxamine minus Fe(3) [extracellular space] + H+ [cytosol]

370. Ferroxamine transport via ton system (extracellular)
   Generic ferrioxamine-Fe-III [extracellular space] + H+ [periplasm] -> Generic ferrioxamine-Fe-III [periplasm] + H+ [cytosol]
   Genes: NP_415265.1 or (NP_415265.1 and NP_415266.1) or (NP_415265.1 and NP_417478.1) or (NP_415768.1 and NP_417478.1 and NP_417479.1) or (NP_414692.1 and NP_415768.1 and NP_417478.1 and NP_417479.1)

Subsystem: Transport reactions